A lipid-related gene of Drosophila melanogaster (LIPID MAPS Proteome Database).

Similarity: Belongs to the nuclear hormone receptor family.
Similarity: Contains nuclear receptor DNA-binding domain.
GO function: sequence-specific DNA binding (IEA); sequence-specific DNA binding transcription factor activity (IEA); steroid hormone receptor activity (IEA); zinc ion binding (IEA)
GO process: transcription, DNA-templated (IEA)
GO component: nucleus (IEA)
Domains: Nuclear hormone receptor, ligand-binding; Nuclear hormone receptor, ligand-binding, core; Steroid hormone receptor; Zinc finger, NHR/GATA-type; Zinc finger, nuclear hormone receptor-type

Name of this entry: ftz-f1, ftz transcription factor 1 (Drosophila melanogaster).